Reaction: D-glyceraldehyde 3-phosphate:NADP+ oxidoreductase
KEGG reaction R01058

Equation:
D-Glyceraldehyde 3-phosphate + NADP+ + H2O <=> 3-Phospho-D-glycerate + NADPH + H+

Compounds:
* H2O (C00001, H2O)
* NADPH (C00005, C21H30N7O17P3)
* NADP+ (C00006, C21H29N7O17P3)
* H+ (C00080, H)
* D-Glyceraldehyde 3-phosphate (C00118, C3H7O6P)
* 3-Phospho-D-glycerate (C00197, C3H7O7P)

Substrate-product pairs:
* NADPH / NADP+ (RC00001)
* D-Glyceraldehyde 3-phosphate / 3-Phospho-D-glycerate (RC00242)

Pathways:
* Glycolysis / Gluconeogenesis (map00010)
* Pentose phosphate pathway (map00030)
* Metabolic pathways (map01100)
* Microbial metabolism in diverse environments (map01120)
* Carbon metabolism (map01200)

Modules:
* Semi-phosphorylative Entner-Doudoroff pathway, gluconate => glycerate-3P (M00308)
* Semi-phosphorylative Entner-Doudoroff pathway, gluconate/galactonate => glycerate-3P (M00633)

Enzymes:
* glyceraldehyde-3-phosphate dehydrogenase (NADP+) (EC 1.2.1.9)
* glyceraldehyde-3-phosphate dehydrogenase [NAD(P)+] (EC 1.2.1.90)

Orthologs:
* glyceraldehyde-3-phosphate dehydrogenase (NADP+) (gapN, K00131): Arabidopsis ALDH11A3
* glyceraldehyde-3-phosphate dehydrogenase [NAD(P)+] (gapN, K18978)

Cross-references:
* RHEA: 14672
